RAB29 (Homo sapiens): relations recorded in Comparative Toxicogenomics Database
Gene-to-gene relations here were derived automatically, often by joining two papers through a shared chemical. They need not mean that one gene acts on the other.

RAB29 has its expression controlled by INS [PMID 28628672]; NOG [PMID 27188386].
RAB29 is affected by (-)-demecolcine [PMID 23649840]; 2-palmitoylglycerol [PMID 37199045]; 3-isobutyl-1-methyl-7H-xanthine [PMID 28628672]; CH-223191 [PMID 28655636]; Delta(9)-tetrahydrocannabinol [PMID 29691375]; FR900359 [PMID 37730182]; Vincristine [PMID 23649840]; acrylamide [PMID 32763439]; all-trans-retinoic acid [PMID 33167477]; aristolochic acid A [PMID 33212167]; atrazine [PMID 22378314]; belinostat [PMID 27188386]; benzo[a]pyrene diol epoxide I [PMID 20018196]; bisphenol A [PMID 25181051, 29275510, 30951980]; bisphenol F [PMID 28628672]; cisplatin [PMID 27392435]; coumestrol [PMID 19167446]; cyclosporin A [PMID 20106945]; dexamethasone [PMID 28628672]; diuron [PMID 35967413]; dorsomorphin [PMID 27188386]; doxorubicin [PMID 29803840]; entinostat [PMID 26272509, 27188386]; fluoxetine [PMID 37386098]; indometacin [PMID 28628672].
RAB29 is affected by lead(0) [PMID 28903495]; methyl methanesulfonate [PMID 23649840]; methylarsonous acid [PMID 23487506]; nickel atom [PMID 24768652, 25583101]; ozone [PMID 35430440]; paracetamol [PMID 21420995]; silicon dioxide [PMID 25895662]; sunitinib [PMID 31533062]; temozolomide [PMID 31758290]; tert-butyl hydroperoxide [PMID 15336504]; testosterone [PMID 33359661]; thimerosal [PMID 27188386]; trichostatin A [PMID 24935251, 27188386]; urethane [PMID 28818685]; valproic acid [PMID 19101580, 22083351, 23179753, 24383497, 24935251, 25979313 and 5 more]; vorinostat [PMID 27188386].